rtn4r (ZFIN:ZDB-GENE-040310-1)
Organism: Danio rerio
Type: Gene Ontology causal activity model

Annotated activities:
- rtn4r acts causally upstream of or within axon guidance [genetic interaction: PMID 19041397]
- rtn4r acts causally upstream of or within peripheral nervous system neuron axonogenesis [mutant phenotype: PMID 19041397]
- rtn4r has protein binding; input rtn4a [physical interaction: PMID 24466042]